ModelSEED biochemistry: compounds

dTDP-L-dihydrostreptose (cpd39973): formula C16H24N2O15P2, charge -2; SMILES Cc1cn([C@H]2C[C@H](O)[C@@H](COP(=O)([O-])OP(=O)([O-])OC3O[C@@H](C)[C@](O)(CO)[C@H]3O)O2)c(=O)[nH]c1=O; InChIKey LOULRGSWJAXPFN-RJJWCKLQSA-L; synonyms dTDP-L-dihydrostreptose anion; thymidine 5'-{3-[5-deoxy-3-C-(hydroxymethyl)-L-lyxofuranosyl] diphosphate}; ChEBI 57631; reaction: Streptidine 6-phosphate + dTDP-L-dihydrostreptose <=> H+ + dTDP + O-1,4-alpha-L-Dihydrostreptosyl-streptidine 6-phosphate (rxn49621)
beta-D-GalNAc-(1->4)-alpha-Neu5Ac-(2->3)-beta-D-Gal-(1->4)-beta-D-Glc-(1<->1)-Cer (cpd39975): formula C50H85N3O26R, charge -1; SMILES *C(=O)N[C@@H](CO[C@@H]1O[C@H](CO)[C@@H](O[C@@H]2O[C@H](CO)[C@H](O)[C@H](O[C@]3(C(=O)[O-])C[C@H](O[C@@H]4O[C@H](CO)[C@H](O)[C@H](O)[C@H]4NC(C)=O)[C@@H](NC(C)=O)[C@H]([C@H](O)[C@H](O)CO)O3)[C@H]2O)[C@H](O)[C@H]1O)[C@H](O)/C=C/CCCCCCCCCCCCC; ChEBI 57646; reaction: GM3 + UDP-GalNAc <=> UDP + H+ + beta-D-GalNAc-(1->4)-alpha-Neu5Ac-(2->3)-beta-D-Gal-(1->4)-beta-D-Glc-(1<->1)-Cer (rxn48843)
2,2-dialkylglycine (cpd39978): formula C2H3NO2R2, charge 0; SMILES *C(*)([NH3+])C(=O)[O-]; synonyms 2,2-dialkylglycine zwitterions; ChEBI 57689; reaction: Pyruvate + H+ + 2,2-dialkylglycine <=> CO2 + L-Alanine + Ketone (rxn49030)
an N(6)-acyl-L-lysine (cpd39979): formula C7H13N2O3R, charge 0; SMILES *C(=O)NCCCC[C@H]([NH3+])C(=O)[O-]; synonyms N(6)-acyl-L-lysine zwitterions; ChEBI 57691; reaction: H2O + H+ + an N(6)-acyl-L-lysine <=> L-Lysine + a carboxylate (rxn49632)
alpha-D-hexose 1-phosphate (cpd39981): formula C6H11O9P, charge -2; SMILES O=P([O-])([O-])O[C@H]1O[C@H](CO)C(O)C(O)C1O; InChIKey HXXFSFRBOHSIMQ-ZOSDKUOISA-L; synonyms alpha-D-hexose 1-phosphate dianion; ChEBI 57734; reaction: H+ + Phosphoramidate + D-hexose <=> NH3 + alpha-D-hexose 1-phosphate (rxn48656)
2-arylpropionate (cpd39982): formula C3H5O2R, charge 0; SMILES *C(C)C(=O)O; synonyms 2-arylpropionates; ChEBI 57738; reaction: H+ + 2-aryl-2-methylmalonate <=> CO2 + 2-arylpropionate (rxn49355)
D-hamamelose 2'-phosphate (cpd39984): formula C6H11O9P, charge -2; SMILES O=C[C@@](O)(COP(=O)([O-])[O-])[C@H](O)[C@H](O)CO; InChIKey RIOZVCDMYGAYCJ-HSUXUTPPSA-L; synonyms 2-C-[(phosphonatooxy)methyl]-D-ribose; D-hamamelose 2(1)-phosphate dianion; ChEBI 57828; reaction: ATP + D-hamamelose <=> ADP + H+ + D-hamamelose 2'-phosphate (rxn49506)
5-(3-carboxy-3-oxoprop-1-en-1-yl)-4,6-dihydroxypyridine-2-carboxylate (cpd39985): formula C10H4NO7, charge -3; SMILES O=C([O-])C(=O)C=Cc1c(O)[n-]c(C(=O)[O-])cc1=O; InChIKey CCXNTVYTKRTAJJ-UHFFFAOYSA-K; synonyms 5-(3-carboxylato-3-oxoprop-1-en-1-yl)-4,6-dihydroxypyridine-2-carboxylate; ChEBI 57859; reaction: O2 + 7,8-Dihydroxykynurenate => H+ + 5-(3-carboxy-3-oxoprop-1-en-1-yl)-4,6-dihydroxypyridine-2-carboxylate (rxn49544)
1-(5-phosphoribosyl)imidazole-4-acetate (cpd39988): formula C10H12N2O9P, charge -3; SMILES O=C([O-])Cc1cn(C2O[C@H](COP(=O)([O-])[O-])[C@@H](O)[C@H]2O)cn1; InChIKey RDQUQBHPMYFYMX-XIWVQZPPSA-K; synonyms 4-(carboxylatomethyl)-1-(5-O-phosphonato-D-ribofuranosyl)-1H-imidazole; [1-(5-phosphonatoribofuranosyl)imidazol-4-yl]acetate; [1-(5-phosphonatoribosyl)imidazol-4-yl]acetate trianion; ChEBI 57903; reaction: H2O + ATP + PRPP + 4-Imidazoleacetate => ADP + Phosphate + PPi + 1-(5-phosphoribosyl)imidazole-4-acetate (rxn49068)
an N(3')-acetyl-2-deoxystreptamine antibiotic (cpd39989): formula C8H15N2O4R2, charge 1; SMILES *O[C@@H]1[C@@H](O)[C@H](O*)[C@@H](NC(C)=O)C[C@H]1[NH3+]; synonyms N(3')-acetyl-2-deoxystreptamine antibiotic cation; N(3')-acetyl-2-deoxystreptamine antibiotic cations; ChEBI 57921; reaction: Acetyl-CoA + 2-Deoxystreptamine antibiotic <=> CoA + H+ + an N(3')-acetyl-2-deoxystreptamine antibiotic (rxn48771)
7''-O-phosphohygromycin B (cpd39990): formula C20H39N3O16P, charge 1; SMILES C[NH2+][C@H]1C[C@@H]([NH3+])[C@H](O)[C@@H](O[C@@H]2O[C@H](CO)[C@H](O)[C@@H]3O[C@]4(O[C@H]23)O[C@H](C([NH3+])COP(=O)([O-])[O-])[C@H](O)[C@H](O)[C@H]4O)[C@@H]1O; InChIKey DDJWTKQJOKVHBW-NZSRVPFOSA-O; synonyms (1S,2S,3R,4S,6R)-6-azaniumyl-2-[6-azaniumyl-6-deoxy-L-glycero-D-galacto-heptopyranosylidene-(1->2-3)-beta-D-talopyranosyloxy]-3-hydroxy-4-(methylazaniumyl)cyclohexyl phosphate; 7''-O-phosphohygromycin B cation; ChEBI 57929; reaction: ATP + hygromycin B <=> ADP + H+ + 7''-O-phosphohygromycin B (rxn49542)
6-sulfo-alpha-D-glucosyl-(1->6)-alpha-D-glucosyl-(1->6)-alpha-D-glucosyl-(1->3)-1-alkyl-2-acylglycerol (cpd39995): formula C22H35O22R2S, charge -1; SMILES *OCC(CO[C@H]1O[C@H](CO[C@H]2O[C@H](CO[C@H]3O[C@H](COS(=O)(=O)[O-])[C@@H](O)[C@H](O)[C@H]3O)[C@@H](O)[C@H](O)[C@H]2O)[C@@H](O)[C@H](O)[C@H]1O)OC(*)=O; ChEBI 58028; reaction: 3-phosphoadenylylsulfate + alpha-D-Glucosyl-1,6-alpha-D-glucosyl-1,6-alpha-D-glucosyl-1,3-1-O- alkyl-2-O-acylglycerol <=> Adenosine 3-5-bisphosphate + H+ + 6-sulfo-alpha-D-glucosyl-(1->6)-alpha-D-glucosyl-(1->6)-alpha-D-glucosyl-(1->3)-1-alkyl-2-acylglycerol (rxn48821)
bis-gamma-glutamylcystine (cpd39997): formula C16H24N4O10S2, charge -2; SMILES [NH3+]C(CCC(=O)NC(CSSCC(NC(=O)CCC([NH3+])C(=O)[O-])C(=O)[O-])C(=O)[O-])C(=O)[O-]; InChIKey GOZJYXJJQVGDOJ-UHFFFAOYSA-L; synonyms 5,5'-{disulfanediylbis[(1-carboxylatoethane-2,1-diyl)imino]}bis(2-aazaniumyl-5-oxopentanoate); bis-gamma-glutamylcystinate dianion; ChEBI 58077; reaction: NADP + 2 gamma-Glutamylcysteine <=> NADPH + H+ + bis-gamma-glutamylcystine (rxn48723)
dTDP-D-galacturonate (cpd39998): formula C16H21N2O17P2, charge -3; SMILES Cc1cn([C@H]2C[C@H](O)[C@@H](COP(=O)([O-])OP(=O)([O-])OC3O[C@H](C(=O)[O-])[C@H](O)[C@H](O)[C@H]3O)O2)c(=O)[nH]c1=O; InChIKey WNUWWHMCMPDGLG-PCKFEYPISA-K; synonyms dTDP-D-galacturonate trianion; thymidine 5'-[3-(D-galactopyranosyluronate) diphosphate]; ChEBI 58081; reaction: H2O + 2 NADP + dTDP-D-galactose <=> 2 NADPH + 3 H+ + dTDP-D-galacturonate (rxn48755)
N(5)-acyl-L-ornithine (cpd40000): formula C6H11N2O3R, charge 0; SMILES *C(=O)NCCC[C@H]([NH3+])C(=O)[O-]; ChEBI 58111; reaction: H2O + N5-Acyl-L-ornithine ester <=> Alcohol + H+ + N(5)-acyl-L-ornithine (rxn49332)
isovitexin 2''-O-beta-D-glucoside (cpd40001): formula C27H28O15, charge -2; SMILES O=c1cc(-c2ccc(O)cc2)oc2cc([O-])c([C@@H]3O[C@H](CO)[C@@H](O)[C@H](O)[C@H]3OC3O[C@H](CO)[C@@H](O)[C@H](O)[C@H]3O)c([O-])c12; InChIKey RQTTXGQDIROLTQ-FLJXCGGLSA-L; synonyms (1S)-1,5-anhydro-2-O-D-glucopyranosyl-1-[5-hydroxy-2-(4-hydroxyphenyl)-7-oxido-4-oxo-4H-chromen-6-yl]-D-glucitol; ChEBI 58124; reaction: UDP-glucose + Isovitexin => UDP + 3 H+ + isovitexin 2''-O-beta-D-glucoside (rxn49283)
CDP-4-dehydro-6-deoxy-D-glucose (cpd40003): formula C15H21N3O15P2, charge -2; SMILES C[C@H]1OC(OP(=O)([O-])OP(=O)([O-])OC[C@H]2O[C@@H](n3ccc(=N)[nH]c3=O)[C@H](O)[C@@H]2O)[C@H](O)[C@@H](O)C1=O; InChIKey PUBYMNIINUUJLL-JOCQNMFKSA-L; synonyms CDP-4-dehydro-6-deoxy-D-glucose dianion; cytidine 5'-[3-(6-deoxy-D-xylo-hexopyranosyl-4-ulose) diphosphate]; ChEBI 58166; reaction: CDP-D-glucose => H2O + CDP-4-dehydro-6-deoxy-D-glucose (rxn49121)
D-glucose 1,6-bisphosphate (cpd40007): formula C6H10O12P2, charge -4; SMILES O=C[C@H](OP(=O)([O-])[O-])[C@@H](O)[C@H](O)[C@H](O)COP(=O)([O-])[O-]; InChIKey ZJHWKVNJCGZAFV-JGWLITMVSA-J; synonyms 2,6-di-O-phosphonato-D-glucose; D-glucose 1,6-bis(phosphate); D-glucose 1,6-bisphosphate tetraanion; ChEBI 58232; reaction: 2 D-glucose-1-phosphates <=> D-Glucose + D-glucose 1,6-bisphosphate (rxn49060)
2-oxophytanate (cpd40012): formula C20H37O3, charge -1; SMILES CC(C)CCCC(C)CCCC(C)CCCC(C)C(=O)C(=O)[O-]; InChIKey CQJGVSCAFSXDSB-UHFFFAOYSA-M; synonyms 3,7,11,15-tetramethyl-2-oxohexadecanoate; ChEBI 58400; reaction: O2 + L-2-Hydroxyphytanate => H2O2 + 2-oxophytanate (rxn49423)
13-hydroxylupanine (cpd40013): formula C15H25N2O2, charge 1; SMILES O=C1CCC[C@@H]2[C@@H]3C[C@H](CN12)[C@H]1C[C@@H](O)CC[NH+]1C3; InChIKey JVYKIBAJVKEZSQ-RKQHYHRCSA-O; synonyms (6beta,7alpha,9alpha,13alpha)-13-hydroxyspartein-16-ium-2-one; ChEBI 58446; reaction: Tiglyl-CoA + 13-hydroxylupanine <=> CoA + 13-(2-methylcrotonoyloxy)lupanine (rxn48750)
13-(2-methylcrotonoyloxy)lupanine (cpd40014): formula C20H31N2O3, charge 1; SMILES C/C=C(\C)C(=O)O[C@H]1CC[NH+]2C[C@H]3C[C@H](CN4C(=O)CCC[C@H]34)[C@H]2C1; InChIKey UPVPJQNTGLTBPC-SJCLNHAISA-O; synonyms (7alpha,9alpha,11beta,13alpha)-2-oxospartein-16-ium-13-yl (2E)-2-methylbut-2-enoate; 13-(2-methylcrotonoyloxy)lupaninium cation; ChEBI 58460; reaction: Tiglyl-CoA + 13-hydroxylupanine <=> CoA + 13-(2-methylcrotonoyloxy)lupanine (rxn48750)
a nucleoside 3',5'-cyclic phosphate (cpd40015): formula C5H6O5PR2, charge -1; SMILES *[C@@H]1[C@@H]2OP(=O)([O-])OC[C@H]2O[C@H]1*; synonyms nucleoside 3',5'-cyclic phosphate anions; ChEBI 58464; reaction: H2O + a nucleoside 3',5'-cyclic phosphate <=> H+ + a nucleoside 5'-phosphate (rxn48921)
an N-acetyl-D-amino acid (cpd40017): formula C4H5NO3R, charge -1; SMILES *[C@@H](NC(C)=O)C(=O)[O-]; synonyms N-acetyl-D-amino acetate(1-); N-acetyl-D-amino acid anions; N-acetyl-D-amino carboxylate anions; ChEBI 58496; reaction: Acetyl-CoA + D-Amino acid <=> CoA + H+ + an N-acetyl-D-amino acid (rxn49365)
N-acyl-L-aspartate (cpd40018): formula C5H4NO5R, charge -2; SMILES *C(=O)N[C@@H](CC(=O)[O-])C(=O)[O-]; ChEBI 58497; reaction: H2O + H+ + N-acyl-L-aspartate <=> L-Aspartate + a carboxylate (rxn48651)
a 6-phospho-beta-D-galactoside (cpd40023): formula C6H10O9PR, charge -2; SMILES *O[C@@H]1O[C@H](COP(=O)([O-])[O-])[C@H](O)[C@H](O)[C@H]1O; ChEBI 58534; reaction: H2O + a 6-phospho-beta-D-galactoside <=> Alcohol + 6-Phospho-D-galactose (rxn49633)
S-acetylphosphopantotheine (cpd40025): formula C13H23N2O8PS, charge -2; SMILES CC(=O)SCCNC(=O)CCNC(=O)C(O)C(C)(C)COP(=O)([O-])[O-]; InChIKey AJFWMDFTVVFMHY-UHFFFAOYSA-L; synonyms N-[2-(acetylsulfanyl)ethyl]-N(3)-[2-hydroxy-3,3-dimethyl-4-(phosphonatooxy)butanoyl]-beta-alaninamide; ChEBI 58555; reaction: S-acetylphosphopantotheine + holo-[citrate lyase ACP] <=> Phosphopantetheine + acetyl-[citrate lyase ACP] (rxn49346)
ajmaline (cpd40027): formula C20H27N2O2, charge 1; SMILES CC[C@H]1[C@@H]2C[C@H]3[C@@H]4[NH+](C)c5ccccc5[C@]45C[C@@H](C2[C@H]5O)N3[C@@H]1O; InChIKey CJDRUOGAGYHKKD-HEFSZTOGSA-O; synonyms ajmalan-4-ium-17alpha,21alpha-diol; ChEBI 58567; reaction: H2O + 17-O-Acetylajmaline <=> Acetate + H+ + ajmaline (rxn49454)
cob(I)yrinate a,c diamide (cpd40028): formula C45H56CoN6O12-6, charge -6; SMILES CC1=C2[N]3[C@H]([C@H](CC(=O)[O-])[C@@]2(C)CCC(=O)[O-])[C@]2(C)[N]4->[Co-3]35[N+]3=C1[C@@H](CCC(=O)[O-])C(C)(C)C3=CC1=[N+]5C(=C(C)C=4[C@@H](CCC(=O)[O-])[C@]2(C)CC(N)=O)[C@@](C)(CC(N)=O)[C@@H]1CCC(=O)[O-]; InChIKey ZDKCFQXNBJZRSN-OKJGWHJPSA-H; ChEBI 58575; reaction: FMNH2 + 2 Cob(II)yrinate diamide => FMN + 3 H+ + 2 cob(I)yrinate a,c diamide (rxn49612)
gibberellin A8 (cpd40030): formula C19H23O7, charge -1; SMILES C=C1C[C@]23C[C@@]1(O)CC[C@H]2[C@@]12C[C@H](O)[C@H](O)[C@@](C)(C(=O)O1)[C@H]2[C@@H]3C(=O)[O-]; InChIKey WZRRJZYYGOOHRC-UQJCXHNCSA-M; synonyms (1R,2R,5S,8S,9S,10R,11S,12R,13S)-5,12,13-trihydroxy-11-methyl-6-methylidene-16-oxo-15-oxapentacyclo[9.3.2.1(5,8).0(1,10).0(2,8)]heptadecane-9-carboxylate; 2beta,3beta,7alpha-trihydroxy-1beta-methyl-8-methylidene-13-oxo-4a,1alpha-epoxymethano-4aalpha,4bbeta-gibbane-10beta-carboxylate; ChEBI 58594; reaction: O2 + 2-Oxoglutarate + gibberellin A1 => CO2 + Succinate + gibberellin A8 (rxn48946)
S-alkyl thiosulfate (cpd40032): formula O3RS2, charge -1; SMILES *SS(=O)(=O)[O-]; synonyms S-alkyl thiosulfate anions; S-alkyl thiosulfate(1-); ChEBI 58619; reaction: 3-phosphoadenylylsulfate + Thiol <=> Adenosine 3-5-bisphosphate + H+ + S-alkyl thiosulfate (rxn48919)
N-(4-guanidinobutyl)-4-hydroxycinnamamide (cpd40034): formula C14H21N4O2, charge 1; SMILES NC(=[NH2+])NCCCCNC(=O)C=Cc1ccc(O)cc1; InChIKey AKIHYQWCLCDMMI-UHFFFAOYSA-O; synonyms amino[(4-{[3-(4-hydroxyphenyl)acryloyl]amino}butyl)amino]methaniminium; ChEBI 58644; reaction: Agmatine + 4-coumaroyl-CoA <=> CoA + H+ + N-(4-guanidinobutyl)-4-hydroxycinnamamide (rxn48832)